Candidate Homo sapiens genes, from OCR of the figure and alias matching: TAM

Caption: Proposed mechanism of platelet activation. When an activating HLA antibody (ab) binds to HLA on the platelet surface it crosslinks with FcγRIIa. This induces FcγRIIa-dependent signaling leading to the activation of Syk via the ITAM motif on FcγRIIa. Downstream signaling leads to platelet activation: α-granules are released (followed by e.g. CD62P exposure), integrin αIIbb3 is activated and platelets start to aggregate. This activation pathway can be inhibited by IV.3 (which blocks crosslinking with FcγRIIa) or Syk inhibitor IV (which blocks signaling via Syk). HLA antibodies that bind to an epitope on HLA preventing interaction with FcγRIIa do not induce platelet activation. FcγRIIa-dependent signaling also leads to phosphatidylserine exposure and induces enhanced phagocytosis by macrophages.
Paper: A subset of anti-HLA antibodies induces FcγRIIa-dependent platelet activation. Maaike Rijkers, et al. Haematologica. 2018 Oct;103(10):1741-1752. PMC6165798, F7
Pathway figure: Proposed mechanism of platelet activation
